MNXR168649: [Wnt protein] O-palmitoleoyl transferase

Reaction: [Wnt protein]-L-serine + (9Z)-hexadecenoyl-CoA = [Wnt protein]-O-(9Z)-hexadecenoyl-L-serine + CoA
Not balanced or not checked.
Compounds:
- [Wnt protein]-L-serine (MNXM1090256; rheaG:11170)
- (9Z)-hexadecenoyl-CoA (MNXM1364251; chebi:61540), C37H60N7O17P3S, charge -4, SMILES CCCCCC/C=C\CCCCCCCC(=O)SCCNC(=O)CCNC(=O)[C@H](O)C(C)(C)COP(=O)([O-])OP(=O)([O-])OC[C@H]1O[C@@H](N2C=NC3=C2N=CN=C3N)[C@H](O)[C@@H]1OP(=O)([O-])[O-]
- [Wnt protein]-O-(9Z)-hexadecenoyl-L-serine (MNXM1090257; rheaG:11171)
- CoA (MNXM727276; chebi:57287), C21H32N7O16P3S, charge -4, SMILES CC(C)(COP(=O)([O-])OP(=O)([O-])OC[C@H]1O[C@@H](N2C=NC3=C2N=CN=C3N)[C@H](O)[C@@H]1OP(=O)([O-])[O-])[C@@H](O)C(=O)NCCC(=O)NCCS
EC numbers: 2.3.1.250 ([Wnt protein] O-palmitoleoyl transferase)

The same reaction in each source database:
- Rhea 45336: [Wnt protein]-L-serine + (9Z)-hexadecenoyl-CoA = [Wnt protein]-O-(9Z)-hexadecenoyl-L-serine + CoA
